Relations of Homo sapiens LINC02290 in Comparative Toxicogenomics Database, through Pathway Commons

LINC02290 is affected by S-(1,2-dichlorovinyl)-L-cysteine [PMID 35811015]; lipopolysaccharide [PMID 35811015].